Candidate Homo sapiens genes, from OCR of the figure and alias matching: LRP6, LRP5, SMO, CTNNB1, MAML1, BCL9
Candidate Mus musculus genes, from OCR of the figure and alias matching: Lrp6, Lrp5, Smo, Ctnnb1, Cor, Maml1, Bcl9, Csl

Caption: For Wnt signaling, the transcriptional coactivator, β-catenin, is degraded in the absence of a Wnt signal, whereas the scaffold protein, Axin, is stable. Binding of Wnt ligands to the Frizzled and LRP5/6 coreceptors results in inhibition of β-catenin degradation whereupon it enters the nucleus. Transcription factors such as TCF, BCL9, and Pygopus form a complex with nuclear β-catenin that leads to activation of a Wnt transcriptional program. In contrast, Axin degradation is stimulated upon Wnt pathway activation. Members of the GLI family of transcriptional factors are the mediators of canonical Hedgehog (HH) signaling. In the absence of HH, GLI proteins are degraded or converted to a lower molecular weight form (GLI-R), which acts as a transcriptional repressor. Proteolysis of GLI occurs in a cytoplasmic complex containing several kinases including glycogen synthase kinase 3 (GSK3), casein kinase 1α (CK1α), and protein kinase A (PKA). The binding of HH to its receptor, Patched (Ptch), relieves inhibition of the seven membrane-spanning protein, Smoothened (Smo), by Ptch via an unknown mechanism. The uninhibited Smo protein subsequently inhibits GLI proteolysis, promoting accumulation of the full-length form and subsequent activation of HH target genes. Notch signaling is initiated upon binding of the transmembrane Notch protein to the Delta/Serrate/LAG-2 (DSL) family of plasma transmembrane ligands present in the membrane of adjacent cells. Binding results in a series of proteolytic cleavage events that ultimately release the Notch intracellular domain (NICD) into the cytoplasm followed by its translocation into the nucleus. In the absence of NICD, the CBF1/Suppressor of Hairless/LAG1 (CSL) family of DNA binding proteins associates with corepressors (CoR) to inhibit Notch target gene transcription. Nuclear NICD interacts with CSL and the transcriptional coactivator Mastermind (MAML1) to recruit transcriptional coactivators (CoA) to initiate transcription of Notch target genes.
Paper: Screening for small molecule inhibitors of embryonic pathways: Sometimes you gotta crack a few eggs. Brian I. Hang, et al. Bioorg Med Chem. ;20(6):1869-1877. PMC3298638, F2
Pathway figure: Screening for small molecule inhibitors of embryonic pathways: Sometimes you gotta crack a few eggs
